Zpr1 (MGI:MGI:1330262)
Organism: Mus musculus
Type: Gene Ontology causal activity model

Annotated activities:
- Zpr1 has protein binding; input Zpr1 [PMID 8650580]
- Zpr1 has zinc ion binding [PMID 8650580]
Other statements:
- Zpr1 (located in cytoplasm) [PMID 8650580]
- Zpr1 (located in nucleus) [PMID 8650580]